MTERF1: pathway-derived functional interactions
Reactome functional interaction network. Organism: Homo sapiens.

- MTERF1 is acted on by [expression control] CTCF.